Pathway figure: OFE treatment counteracted TGFB1-activated SMAD pathways
Paper: Ougan (Citrus reticulata cv. Suavissima) flavedo extract suppresses cancer motility by interfering with epithelial-to-mesenchymal transition in SKOV3 cells. Linlin Chang, et al. Chin Med. 2015;10:14. PMC4486131, F5
Text mining of the figure suggests these Homo sapiens genes: SMAD2, SMAD3, CDH11, CDH1, CDH2

Caption: OFE treatment counteracted TGF-β1-activated SMAD pathways. a The effect of OFE on TGF-β1-induced phosphorylation of SMAD2 and SMAD3 was investigated by western blot analysis in SKOV3 cells. b TGF-β1-induced SMAD pathway activation that resulted in EMT was inhibited by OFE
